Curated chemical-gene interactions, Comparative Toxicogenomics Database
Organism: Homo sapiens

The compound results in increased expression of mRNA:
- ABCG2, ADM, ANXA2, ASNS, BHLHE40, CCNB2, CDKN1A, CHST3, ENPP1, FOSL1, H4C3, HMGA1, HMGN2, IER2, ITGB3BP, KLF10, MAFF, MCM2, PIM1, PPIH, PTTG1, RFC2, RNASEH2A, SIK1, SNRPA, SRSF2, SRSF7, TNFAIP3, TYMS, UBE2C, UGCG, ZWINT (PMID 17547211)
- ADAMTS1, ADAMTS5, CHRDL1, DSC2, DSC3, ELOVL7, EPHA4, KRT34, NPPB, OLR1, PERP, PSG1, PSG2, PSG3, PSG5, PSG7, SAMD12, SATB2, STK26, TFAP2C, TIMP3, ZNF711 (PMID 21437242)
- ABCA1, APOA1, PPARA (PMID 18602814)
- MMP1, TIMP1, TNF (PMID 15878362)
- BAX, BBC3 (PMID 18602874)
- DDIT3, FOS (PMID 11032763)

The compound results in decreased expression of mRNA:
- ACP2, ACSL1, AKR1B1, ATP2B1, AZGP1, CALR, CFB, CLGN, CLPTM1, CRYAA, CX3CL1, ERG28, F5, FURIN, GGCX, GPER1, HMGCR, HNRNPH2, IL17RB, ITIH3, MANF, MGAT2, NR0B2, NUCB2, OS9, PDIA4, PGC, PGF, PNMA1, REPIN1, SERPINB1, SERPINC1, SRSF5, TAF7, TNFSF10, TOB1 (PMID 17547211)
- ABI3BP, ADGRL2, ARRDC3, BGN, CD24, COL5A2, CPE, CRISPLD2, CRYBG1, CYP1B1, DDX3Y, DNER, EIF1AY, EYA4, HHIP, IGFL1, NPR3, PMEPA1, RPS4Y1, SNRPN, TLR4, USP9Y, ZFY (PMID 21437242)
- CDKN1A (PMID 18602874)
- MAPT (PMID 31953414)
- MMP2 (PMID 16581223)
- OGG1 (PMID 30496737)

The compound results in increased expression of protein:
- CAT, GPX1, HMOX1 (PMID 16488005)
- SOD1, SOD2 (PMID 19289165)
- HIF1A (PMID 16386771)
- PRL (PMID 19595304)
- TIMP1 (PMID 16581223)
- TP53 (PMID 18024214)

The compound results in increased cleavage of protein:
- BAX, CASP3, CASP9 (PMID 31953414)

The compound results in increased activity of protein:
- CAT (PMID 19289165)
- POLB (PMID 9649318)
- PRKDC (PMID 18602874)

The compound results in decreased expression of protein:
- CDKN1A (PMID 18602874)
- CDKN2A (PMID 16828922)

The compound results in increased phosphorylation of protein:
- CDK1 (PMID 20089605)

The compound affects the methylation of protein:
- CDKN2A (PMID 16828922)

The compound analog results in increased expression of mRNA:
- CXCL8 (PMID 23724284)

The compound results in decreased glycation of protein:
- HBA1 (PMID 14658419)

The compound results in increased secretion of protein:
- IL6 (PMID 10619928)

The compound binds to protein:
- TF (PMID 1375080)

The compound results in decreased susceptibility to protein:
- TGFB1 (PMID 21437242)

Interactions in context:
- [the compound co-treated with Niacin] results in decreased expression of ABCA1 mRNA (PMID 18602814)
- [the compound co-treated with Niacin] results in increased expression of APOA1 mRNA (PMID 18602814)
- [Lead co-treated with Cadmium co-treated with Mercury co-treated with Copper co-treated with Zinc co-treated with Manganese co-treated with the compound co-treated with Nickel] results in increased expression of BAX protein (PMID 29115570)
- Luteolin affects the reaction [[Lead co-treated with Cadmium co-treated with Mercury co-treated with Copper co-treated with Zinc co-treated with Manganese co-treated with the compound co-treated with Nickel] results in increased expression of BAX protein] (PMID 29115570)
- the compound promotes the reaction [TP53 protein binds to BBC3 promoter] (PMID 18602874)
- [Lead co-treated with Cadmium co-treated with Mercury co-treated with Copper co-treated with Zinc co-treated with Manganese co-treated with the compound co-treated with Nickel] results in increased cleavage of CASP3 protein (PMID 29115570)
- Luteolin inhibits the reaction [[Lead co-treated with Cadmium co-treated with Mercury co-treated with Copper co-treated with Zinc co-treated with Manganese co-treated with the compound co-treated with Nickel] results in increased cleavage of CASP3 protein] (PMID 29115570)
- [Lead co-treated with Cadmium co-treated with Mercury co-treated with Copper co-treated with Zinc co-treated with Manganese co-treated with the compound co-treated with Nickel] results in increased cleavage of CASP9 protein (PMID 29115570)
- Luteolin inhibits the reaction [[Lead co-treated with Cadmium co-treated with Mercury co-treated with Copper co-treated with Zinc co-treated with Manganese co-treated with the compound co-treated with Nickel] results in increased cleavage of CASP9 protein] (PMID 29115570)
- [Asbestos, Serpentine results in increased abundance of [Magnesium co-treated with the compound co-treated with Nickel co-treated with Cobalt]] which results in increased expression of CCL2 mRNA (PMID 38605572)
- [Asbestos, Serpentine results in increased abundance of [Magnesium co-treated with the compound co-treated with Nickel co-treated with Cobalt]] which results in increased expression of CD163 mRNA (PMID 38605572)
- 5-(5,6-dimethoxy-1H-benzimidazol-1-yl)-3-((2-(trifluoromethyl)benzyl)oxy)thiophene-2-carboxamide inhibits the reaction [the compound results in increased phosphorylation of CDK1 protein] (PMID 20089605)
- CDKN1A affects the reaction [the compound results in increased expression of TP53 protein] (PMID 18024214)
- CDKN1A gene mutant form results in increased susceptibility to the compound (PMID 18024214)
- the compound promotes the reaction [TP53 protein binds to CDKN1A promoter] (PMID 18602874)
- TP53 mutant form inhibits the reaction [CDKN1A gene mutant form results in increased susceptibility to the compound] (PMID 18024214)
- the compound affects the reaction [JUN protein binds to CREBBP protein] (PMID 10593907)
- the compound inhibits the reaction [RELA protein binds to CREBBP protein] (PMID 10593907)
- [Asbestos, Serpentine results in increased abundance of [Magnesium co-treated with the compound co-treated with Nickel co-treated with Cobalt]] which results in increased expression of CXCL8 mRNA (PMID 38605572)
- the compound inhibits the reaction [TNF protein results in increased expression of CXCL8 mRNA] (PMID 10593907)
- [chromous chloride results in increased abundance of the compound] which results in decreased expression of GCLC protein (PMID 30359721)
- [chromous chloride results in increased abundance of the compound] which results in decreased expression of GSTM1 protein (PMID 30359721)
- [Asbestos, Serpentine results in increased abundance of [Magnesium co-treated with the compound co-treated with Nickel co-treated with Cobalt]] which results in increased phosphorylation of H2AX protein (PMID 38605572)
- [the compound co-treated with Biotin] results in decreased expression of HBA1 protein modified form (PMID 17684468)
- ferrous sulfate inhibits the reaction [the compound results in increased expression of HIF1A protein] (PMID 16386771)
- [Nickel co-treated with the compound] results in increased expression of HIF1A protein (PMID 16386771)
- [Asbestos, Serpentine results in increased abundance of [Magnesium co-treated with the compound co-treated with Nickel co-treated with Cobalt]] which results in increased expression of ICAM1 mRNA (PMID 38605572)
- [Asbestos, Serpentine results in increased abundance of [Magnesium co-treated with the compound co-treated with Nickel co-treated with Cobalt]] which results in increased expression of IL1B mRNA (PMID 38605572)
- [Asbestos, Serpentine results in increased abundance of [Magnesium co-treated with the compound co-treated with Nickel co-treated with Cobalt]] which results in increased secretion of IL1B protein (PMID 38605572)
- the compound promotes the reaction [Lipopolysaccharides results in increased secretion of IL1B protein] (PMID 8968517)
- [Asbestos, Serpentine results in increased abundance of [Magnesium co-treated with the compound co-treated with Nickel co-treated with Cobalt]] which results in increased expression of IL6 mRNA (PMID 38605572)
- the compound results in increased expression of and results in increased phosphorylation of MAPT protein (PMID 31953414)
- Genistein inhibits the reaction [the compound results in increased expression of MMP1 mRNA] (PMID 15878362)
- herbimycin inhibits the reaction [the compound results in increased expression of MMP1 mRNA] (PMID 15878362)
- [the compound co-treated with Cadmium co-treated with Lead] results in increased expression of MT2A mRNA (PMID 11032763)
- [chromous chloride results in increased abundance of the compound] which results in decreased expression of NFE2L2 protein (PMID 30359721)
- [chromous chloride results in increased abundance of the compound] which results in increased expression of NOX4 protein (PMID 30359721)
- [Lead co-treated with Cadmium co-treated with Mercury co-treated with Copper co-treated with Zinc co-treated with Manganese co-treated with the compound co-treated with Nickel] results in increased cleavage of PARP1 protein (PMID 29115570)
- Luteolin inhibits the reaction [[Lead co-treated with Cadmium co-treated with Mercury co-treated with Copper co-treated with Zinc co-treated with Manganese co-treated with the compound co-treated with Nickel] results in increased cleavage of PARP1 protein] (PMID 29115570)
- [5-(5,6-dimethoxy-1H-benzimidazol-1-yl)-3-((2-(trifluoromethyl)benzyl)oxy)thiophene-2-carboxamide co-treated with the compound] results in increased activity of PLK1 protein (PMID 20089605)
- 5-(5,6-dimethoxy-1H-benzimidazol-1-yl)-3-((2-(trifluoromethyl)benzyl)oxy)thiophene-2-carboxamide inhibits the reaction [the compound results in decreased localization of PLK1 protein] (PMID 20089605)
- 5-(5,6-dimethoxy-1H-benzimidazol-1-yl)-3-((2-(trifluoromethyl)benzyl)oxy)thiophene-2-carboxamide inhibits the reaction [PLK1 protein results in decreased susceptibility to the compound] (PMID 20089605)
- the compound results in decreased expression of and results in decreased localization of PLK1 protein (PMID 20089605)
- PLK1 protein results in decreased susceptibility to the compound (PMID 20089605)
- PRKDC protein promotes the reaction [the compound results in increased stability of and results in increased activity of TP53 protein] (PMID 18602874)
- [Asbestos, Serpentine results in increased abundance of [Magnesium co-treated with the compound co-treated with Nickel co-treated with Cobalt]] which results in increased phosphorylation of RELA protein (PMID 38605572)
- SFTPB intron polymorphism affects the susceptibility to the compound (PMID 16570259)
- Citric Acid promotes the reaction [the compound binds to TF protein] (PMID 1375080)
- TF protein results in increased uptake of the compound (PMID 1375080)
- the compound inhibits the reaction [Lipopolysaccharides results in increased secretion of TGFB1 protein] (PMID 8968517)
- Genistein inhibits the reaction [the compound results in increased expression of TIMP1 mRNA] (PMID 15878362)
- the compound promotes the reaction [Lipopolysaccharides results in increased secretion of TNF protein] (PMID 8968517)
- the compound results in increased expression of and results in increased secretion of TNF protein (PMID 7864660)
- herbimycin inhibits the reaction [the compound results in increased expression of TNF mRNA] (PMID 15878362)
- the compound results in increased stability of and results in increased activity of TP53 protein (PMID 18602874)

Effects on cell and tissue processes:
- the compound results in increased apoptotic process, in Prostate, Cell Line (PMID 25227780)
- [Lead co-treated with Cadmium co-treated with Mercury co-treated with Copper co-treated with Zinc co-treated with Manganese co-treated with the compound co-treated with Nickel] results in increased apoptotic process, in Hepatocytes, Cell Line (PMID 29115570)
- Luteolin inhibits the reaction [[Lead co-treated with Cadmium co-treated with Mercury co-treated with Copper co-treated with Zinc co-treated with Manganese co-treated with the compound co-treated with Nickel] results in increased apoptotic process], in Hepatocytes, Cell Line (PMID 29115570)
- [BDNF protein co-treated with Tretinoin] affects the reaction [the compound results in decreased cellular metabolic process], in Neurons, Cell Line, Tumor (PMID 31953414)
- the compound results in decreased cellular metabolic process, in Neurons, Cell Line, Tumor (PMID 31953414)
- [Lead co-treated with Cadmium co-treated with Mercury co-treated with Copper co-treated with Zinc co-treated with Manganese co-treated with the compound co-treated with Nickel] results in decreased cellular metabolic process, in Hepatocytes, Cell Line (PMID 29115570)
- Luteolin inhibits the reaction [[Lead co-treated with Cadmium co-treated with Mercury co-treated with Copper co-treated with Zinc co-treated with Manganese co-treated with the compound co-treated with Nickel] results in decreased cellular metabolic process], in Hepatocytes, Cell Line (PMID 29115570)
- the compound affects cholesterol homeostasis, in Serum (PMID 25867198)
- [Asbestos, Serpentine results in increased chromium ion transmembrane transporter activity] which results in increased uptake of and results in increased abundance of the compound, in Alveolar Epithelial Cells, A549 Cells (PMID 36410050)
- [the compound affects the expression of CSNK1E mRNA] which results in decreased developmental growth, in Body Regions (PMID 35646058)
- [the compound affects the expression of GBA mRNA] which results in decreased developmental growth, in Body Regions (PMID 35646058)
- [the compound affects the expression of LAMTOR4 mRNA] which results in decreased developmental growth, in Body Regions (PMID 35646058)
- [the compound affects the expression of MORF4L1 mRNA] which results in decreased developmental growth, in Body Regions (PMID 35646058)
- [the compound affects the expression of PIGO mRNA] which results in decreased developmental growth, in Body Regions (PMID 35646058)
- [the compound affects the expression of PSG1 mRNA] which results in decreased developmental growth, in Body Regions (PMID 35646058)
- [the compound affects the expression of PSG3 mRNA] which results in decreased developmental growth, in Body Regions (PMID 35646058)
- [the compound affects the expression of PTMA mRNA] which results in decreased developmental growth, in Body Regions (PMID 35646058)
- [the compound affects the expression of RBMS1 mRNA] which results in decreased developmental growth, in Body Regions (PMID 35646058)
- [the compound affects the expression of SLC38A2 mRNA] which results in decreased developmental growth, in Body Regions (PMID 35646058)
- [the compound affects the expression of SMAD4 mRNA] which results in decreased developmental growth, in Body Regions (PMID 35646058)
- [the compound affects the expression of SPCS2 mRNA] which results in decreased developmental growth, in Body Regions (PMID 35646058)
- [the compound affects the expression of TUBA1B mRNA] which results in decreased developmental growth, in Body Regions (PMID 35646058)
- [the compound affects the expression of UBE2A mRNA] which results in decreased developmental growth, in Body Regions (PMID 35646058)
- [the compound affects the expression of YIPF5 mRNA] which results in decreased developmental growth, in Body Regions (PMID 35646058)
- the compound results in decreased developmental growth, in Body Regions (PMID 35646058)
- the compound results in decreased developmental process involved in reproduction, in Testis (PMID 32653800)
- the compound results in increased gene expression, in Blood (PMID 19595304)
- [[chromous chloride results in increased abundance of the compound] which results in decreased glutathione biosynthetic process] which results in decreased abundance of Glutathione, in Monocytes, Cell Line (PMID 30359721)
- [[Metals, Heavy results in increased abundance of the compound] which results in decreased glutathione biosynthetic process] which results in decreased abundance of Glutathione, in Plasma (PMID 30359721)
- [chromous chloride results in increased abundance of the compound] which results in decreased glutathione transferase activity, in Monocytes, Cell Line (PMID 30359721)
- [Metals, Heavy results in increased abundance of the compound] which results in decreased glutathione transferase activity, in Plasma (PMID 30359721)
- the compound results in increased interleukin-13 production, in Fetal Blood, Leukocytes, Mononuclear (PMID 31921472)
- [Environmental Pollutants results in decreased metal ion homeostasis] which results in increased abundance of the compound, in Semen (PMID 27592743)
- [Environmental Pollutants results in decreased metal ion homeostasis] which results in increased abundance of the compound, in Blood (PMID 27592743)
- [Lead co-treated with Cadmium co-treated with Mercury co-treated with Copper co-treated with Zinc co-treated with Manganese co-treated with the compound co-treated with Nickel] results in increased mitochondrial depolarization, in Hepatocytes, Cell Line, Mitochondria (PMID 29115570)
- Luteolin affects the reaction [[Lead co-treated with Cadmium co-treated with Mercury co-treated with Copper co-treated with Zinc co-treated with Manganese co-treated with the compound co-treated with Nickel] results in increased mitochondrial depolarization], in Hepatocytes, Cell Line, Mitochondria (PMID 29115570)
- [Asbestos, Serpentine results in increased abundance of [Magnesium co-treated with the compound co-treated with Nickel co-treated with Cobalt]] which results in increased positive regulation of apoptotic process, in THP-1 Cells, Human Umbilical Vein Endothelial Cells (PMID 38605572)
- [Cobalt co-treated with the compound co-treated with Molybdenum] results in increased positive regulation of apoptotic process, in Spermatozoa (PMID 24723216)
- [Asbestos, Serpentine results in increased abundance of [Magnesium co-treated with the compound co-treated with Nickel co-treated with Cobalt]] which results in increased positive regulation of reactive oxygen species biosynthetic process, in THP-1 Cells, Human Umbilical Vein Endothelial Cells (PMID 38605572)
- [[chromous chloride results in increased abundance of the compound] which results in increased reactive oxygen species biosynthetic process] which results in increased abundance of Reactive Oxygen Species, in Monocytes, Cell Line (PMID 30359721)
- the compound affects regulation of gene expression, in Placenta (PMID 35646058)
- [Lead co-treated with Cadmium co-treated with Mercury co-treated with Copper co-treated with Zinc co-treated with Manganese co-treated with the compound co-treated with Nickel] results in increased release of cytochrome c from mitochondria, in Hepatocytes, Cell Line, Mitochondria (PMID 29115570)
- Luteolin affects the reaction [[Lead co-treated with Cadmium co-treated with Mercury co-treated with Copper co-treated with Zinc co-treated with Manganese co-treated with the compound co-treated with Nickel] results in increased release of cytochrome c from mitochondria], in Hepatocytes, Cell Line, Mitochondria (PMID 29115570)
- the compound affects response to oxidative stress, in Urine (PMID 30529889)
- [chromium hexavalent ion results in increased transition metal ion transport] which affects the abundance of the compound, in Blood (PMID 30496737)
- [chromium hexavalent ion results in increased transition metal ion transport] which affects the abundance of the compound, in Urine (PMID 30496737)
- the compound affects triglyceride homeostasis, in Serum (PMID 25867198)

Compound: Chromium (MeSH D002857)
